(2Z,6Z)-farnesyl diphosphate = beta-acoradiene + diphosphate
Rhea reaction RHEA:68516

Left side:
- (2Z,6Z)-farnesyl diphosphate [2-cis,6-cis-farnesyl diphosphate(3−)]: CHEBI:60374; formula C15H25O7P2, charge -3; SMILES CC(C)=CCC/C(C)=C\CC/C(C)=C\COP(=O)([O-])OP(=O)([O-])[O-]
Right side:
- beta-acoradiene [β-acoradiene]: CHEBI:172925; formula C15H24, charge 0; SMILES C=C(C)[C@@H]1CC[C@@H](C)[C@@]12CC=C(C)CC2
- diphosphate [diphosphate(3−)]: CHEBI:33019; formula HO7P2, charge -3; SMILES O=P([O-])([O-])OP(=O)([O-])O
Reaction SMILES (left to right): CC(C)=CCC/C(C)=C\CC/C(C)=C\COP(=O)([O-])OP(=O)([O-])[O-]>>C=C(C)[C@@H]1CC[C@@H](C)[C@@]12CC=C(C)CC2.O=P([O-])([O-])OP(=O)([O-])O
Status: approved, chemically balanced.

Enzymes curated in Swiss-Prot (1 proteins, 1 organisms):
- Solanum habrochaites (Wild tomato) (Lycopersicon hirsutum): TPS14b, Sesquiterpene synthase 14b (G8H5N1; physiological direction left-to-right; experimental; PMID:21818683)

Literature: PMID:21818683
